MNXR151023: adenosylcobinamide-GDP:alpha-ribazole adenosylcobinamide-phosphotransferase

Reaction: adenosylcob(III)inamide-GDP (MNXM1101279) + alpha-ribazole 5'-phosphate (MNXM1224) = GMP (MNXM1101285) + 2 H(+) (MNXM1) + adenosylcobalamin 5'-phosphate (MNXM741434)
Mass and charge balanced.
EC numbers: 2.7.8.26 (adenosylcobinamide-GDP ribazoletransferase)

The same reaction in each source database:
- KEGG R11174 (adenosylcobinamide-GDP:alpha-ribazole adenosylcobinamide-phosphotransferase): Adenosine-GDP-cobinamide + N1-(5-Phospho-alpha-D-ribosyl)-5,6-dimethylbenzimidazole <=> GMP + Adenosylcobalamin 5'-phosphate
- MetaCyc COBALAMIN5PSYN-RXN: adenosylcobinamide-GDP + alpha-ribazole 5'-phosphate => adenosylcobalamin 5'-phosphate + GMP + H+
- Rhea 23560: alpha-ribazole 5'-phosphate + adenosylcob(III)inamide-GDP = adenosylcob(III)alamin 5'-phosphate + GMP + H(+)
- ModelSEED rxn19319 (CobS; COBALAMIN5PSYN-RXN.c; adenosylcobinamide-GDP ribazoletransferase; adenosylcobinamide-GDP:alpha-ribazole ribazoletransferase; cobalamin (5'-phosphate) synthase; cobalamin synthase; cobalamin-5'-phosphate synthase): alpha-Ribazole 5'-phosphate + Adenosylcobinamide-GDP = H+ + GMP + adenosylcobalamin 5'-phosphate
- ModelSEED rxn19320 (CobS; COBALAMIN5PSYN-RXN.p; adenosylcobinamide-GDP ribazoletransferase; adenosylcobinamide-GDP:alpha-ribazole ribazoletransferase; cobalamin (5'-phosphate) synthase; cobalamin synthase; cobalamin-5'-phosphate synthase): alpha-Ribazole 5'-phosphate + Adenosylcobinamide-GDP = H+ + GMP + adenosylcobalamin 5'-phosphate
